Organism: Vibrionales
Source: RegPrecise 3
Regulator type: Transcription factor
Regulation mode: repressor
Genomes: Vibrio vulnificus CMCP6 (5 genes); Vibrio parahaemolyticus RIMD 2210633 (6 genes); Vibrio cholerae O1 biovar eltor str. N16961 (4 genes); Photobacterium profundum SS9 (6 genes); Vibrio fischeri ES114 (6 genes); Vibrio angustum S14 (5 genes); Vibrio salmonicida LFI1238 (6 genes); Vibrio shilonii AK1 (4 genes); Vibrio splendidus LGP32 (6 genes); Vibrio harveyi ATCC BAA-1116 (6 genes)
Most common sites: AGCTTACACGTGTAAGCT, AGCTTACAAGTGTAAGCT, AGCGTACACCTGTTCACT, AGCGTACACGTGTTCACT, AGCTTACACGTGTACGCT, AGCTTACGCCTGTAAGCC

Regulated gene orthologs, most conserved first:
- hyIII (COG1272: Predicted membrane protein hemolysin III homolog): 10 of 10 genomes (VV1_1043, VP3048, VC0040, PBPRA3584, VF_2548, VAS14_22602, VSAL_I0049, VSAK1_24425, VS_3133, VIBHAR_00397)
- fadL (Long-chain fatty acid transport protein): 9 of 10 genomes (VV1_1971, VP2213, VC1042, PBPRA0957, VF_1813, VSAL_I2270, VSAK1_03224, VS_0860, VIBHAR_03125)
- fabA (3-hydroxydecanoyl-[acyl-carrier-protein] dehydratase (EC 4.2.1.60)): 9 of 10 genomes (VV1_2629, VP1591, VC1483, PBPRA1773, VF_1292, VAS14_02868, VSAL_I1556, VS_1429, VIBHAR_02332)
- lcfH (putative long-chain-fatty-acid--CoA ligase (EC 6.2.1.3)): 9 of 10 genomes (VV1_0649, VP0351, VC2484, PBPRA0424, VF_2264, VAS14_08150, VSAL_I2750, VS_0387, VIBHAR_00824)
- OLE1 (Fatty acid desaturase (EC 1.14.19.1)): 8 of 10 genomes (VV20069, VPA0707, PBPRB0742, VF_A0274, VAS14_11699, VSAL_II0424, VSAK1_01312, VIBHAR_06094)
- COG2030 (Putative acyl dehydratase, COG2030): 6 of 10 genomes (VPA0603, VF_A0699, VSAL_II0497, VSAK1_14645, VS_II1142, VIBHAR_05460)
- plsC (1-acyl-sn-glycerol-3-phosphate acyltransferase (EC 2.3.1.51)): 3 of 10 genomes (PBPRA0468, VAS14_07980, VS_0635)

Regulog: FabR - Vibrionales
Biological process: Fatty acid biosynthesis
Effector: Unsaturated acyl-ACP; Unsaturated acyl-CoA
Regulator family: TetR
